Transport reactions in Actinobacillus succinogenes (part 2 of 2)
Subsystem of Pereira2018 - Genome-scale metabolic model for Actinobacillus succinogenes 130Z (BioModels MODEL1804130001), a genome-scale metabolic model of Actinobacillus succinogenes. It holds 293 reactions and 207 genes.

- Hypoxanthine [periplasm] ⇌ Hypoxanthine [cytosol]. Hxanfpc, encoded by Asuc_0940 or Asuc_1180.
- Deoxyguanosine [extracellular space] ⇌ Deoxyguanosine [periplasm]. DGSNfep, no gene assigned.
- H2O [cytosol] + Deoxyguanosine [periplasm] + ATP [cytosol] → Deoxyguanosine [cytosol] + ADP [cytosol] + Orthophosphate [cytosol]. DGSNabc, encoded by ((((Asuc_0498 or Asuc_1897) or Asuc_0082) or Asuc_0490) or Asuc_0173) or Asuc_0195.
- Thymidine [extracellular space] ⇌ Thymidine [periplasm]. THYMDfep, no gene assigned.
- H+ [periplasm] + Thymidine [periplasm] ⇌ Thymidine [cytosol] + H+ [cytosol]. ThymdSpc, encoded by Asuc_0358.
- Putrescine [extracellular space] ⇌ Putrescine [periplasm]. PTRCfep, no gene assigned.
- Putrescine [periplasm] + H2O [cytosol] + ATP [cytosol] → ADP [cytosol] + Orthophosphate [cytosol] + Putrescine [cytosol]. PtrcABC, encoded by ((((((((((((((Asuc_0320 or Asuc_1684) or Asuc_1695) or Asuc_0620) or Asuc_0432) or Asuc_0300) or Asuc_1745) or Asuc_1746) or Asuc_1743) or Asuc_1744) or Asuc_1528) or Asuc_1717) or Asuc_1715) or Asuc_1949) or Asuc_0181) or Asuc_1131.
- L-Lysine [extracellular space] ⇌ L-Lysine [periplasm]. LYS_Lfep, no gene assigned.
- L-Lysine [periplasm] + H+ [cytosol] ⇌ H+ [periplasm] + L-Lysine [cytosol]. LYSantipc, encoded by Asuc_1416.
- L-Lysine [periplasm] + H+ [periplasm] → L-Lysine [cytosol] + H+ [cytosol]. LYStpc, encoded by Asuc_0217.
- L-Lysine [periplasm] + H+ [periplasm] → L-Lysine [cytosol] + H+ [cytosol]. LysScp, encoded by Asuc_0217.
- Inosine [extracellular space] ⇌ Inosine [periplasm]. INSfep, no gene assigned.
- Inosine [periplasm] + H+ [periplasm] ⇌ Inosine [cytosol] + H+ [cytosol]. InsSpc, encoded by Asuc_0358.
- Inosine [periplasm] + H2O [cytosol] + ATP [cytosol] → ADP [cytosol] + Orthophosphate [cytosol] + Inosine [cytosol]. INSabc, encoded by ((((Asuc_0498 or Asuc_1897) or Asuc_0082) or Asuc_0490) or Asuc_0173) or Asuc_0195.
- Fe2+ [extracellular space] ⇌ Fe2+ [periplasm]. FE2fep, no gene assigned.
- Fe2+ [periplasm] + H2O [cytosol] + ATP [cytosol] → ADP [cytosol] + Orthophosphate [cytosol] + Fe2+ [cytosol]. Fe2ABC, encoded by ((((((((((((Asuc_0320 or Asuc_1684) or Asuc_1695) or Asuc_0620) or Asuc_0300) or Asuc_1746) or Asuc_1528) or Asuc_1826) or Asuc_1717) or Asuc_1715) or Asuc_1949) or Asuc_0181) or Asuc_1682) or Asuc_1131.
- Fe2+ [periplasm] → Fe2+ [cytosol]. Fe2fpc, encoded by Asuc_1014.
- beta-Alanine [extracellular space] ⇌ beta-Alanine [periplasm]. ALA_Bfep, no gene assigned.
- Sodium [periplasm] + beta-Alanine [periplasm] → Sodium [cytosol] + beta-Alanine [cytosol]. ALABNAtpc, encoded by Asuc_0284.
- L-Aspartate [extracellular space] ⇌ L-Aspartate [periplasm]. ASP_Lfep, no gene assigned.
- L-Aspartate [periplasm] + H2O [cytosol] + ATP [cytosol] → ADP [cytosol] + L-Aspartate [cytosol] + Orthophosphate [cytosol]. L-aspartate transport via ABC system (EC 3.6.3.21), encoded by ((((((((Asuc_1950 or Asuc_1951) or Asuc_0389) or Asuc_0620) or Asuc_0300) or Asuc_1668) or Asuc_1131) or Asuc_1430) or Asuc_1949) or Asuc_0928.
- Carbamoyl phosphate [extracellular space] ⇌ Carbamoyl phosphate [periplasm]. CBPfep, no gene assigned.
- H+ [periplasm] + Orthophosphate [periplasm] → Orthophosphate [cytosol] + H+ [cytosol]. PiSpc, encoded by Asuc_1077.
- L-Leucine [extracellular space] ⇌ L-Leucine [periplasm]. LEU_Lfep, no gene assigned.
- H2O [cytosol] + L-Leucine [periplasm] + ATP [cytosol] → ADP [cytosol] + Orthophosphate [cytosol] + L-Leucine [cytosol]. LeuABC, encoded by (((Asuc_0389 or Asuc_0620) or Asuc_0300) or Asuc_1668) or Asuc_1949.
- Guanine [extracellular space] ⇌ Guanine [periplasm]. GUAfep, no gene assigned.
- Guanine [periplasm] ⇌ Guanine [cytosol]. Guafpc, encoded by (Asuc_1603 or Asuc_1180) or Asuc_0408.
- L-Histidine [extracellular space] ⇌ L-Histidine [periplasm]. HIS_Lfep, no gene assigned.
- H2O [cytosol] + ATP [cytosol] + L-Histidine [periplasm] → ADP [cytosol] + Orthophosphate [cytosol] + L-Histidine [cytosol]. HisABC, encoded by (((Asuc_0389 or Asuc_0620) or Asuc_0300) or Asuc_1668) or Asuc_1949.
- Molybdate [extracellular space] ⇌ Molybdate [periplasm]. MOBDfep, no gene assigned.
- H2O [cytosol] + ATP [cytosol] + Molybdate [periplasm] → Molybdate [cytosol] + ADP [cytosol] + Orthophosphate [cytosol]. MobdABC, encoded by ((((((((Asuc_0320 or Asuc_1695) or Asuc_1746) or Asuc_1559) or Asuc_0181) or Asuc_1528) or Asuc_0180) or Asuc_1717) or Asuc_1131) or Asuc_0928.
- D-Glycerate [extracellular space] ⇌ D-Glycerate [periplasm]. GLYC_Rfep, no gene assigned.
- H+ [periplasm] + D-Glycerate [periplasm] → D-Glycerate [cytosol] + H+ [cytosol]. GlycRSpc, encoded by ((Asuc_1157 or Asuc_1848) or Asuc_0119) or Asuc_0889.
- Hydrogen peroxide [periplasm] ⇌ Hydrogen peroxide [cytosol]. H2O2tpc, encoded by Asuc_1603 or Asuc_0408.
- ADP [cytosol] + 4 H+ [periplasm] + Orthophosphate [cytosol] → H2O [cytosol] + ATP [cytosol] + 3 H+ [cytosol]. ATPSYN (EC 3.6.3.14, 3.6.1.8, 3.6.4.13), encoded by ((((Asuc_0024 or Asuc_2059) or (Asuc_0331 or Asuc_0333)) or Asuc_1152) or Asuc_0054) or ((((Asuc_0325 or Asuc_0327) or Asuc_0326) or Asuc_0329) or Asuc_0328).
- UDP-glucose [cytosol] + H2O [cytosol] + ATP [cytosol] → ADP [cytosol] + Orthophosphate [cytosol] + UDP-glucose [periplasm]. UDPGabc, encoded by Asuc_0786.
- L-Isoleucine [extracellular space] ⇌ L-Isoleucine [periplasm]. ILE_Lfep, no gene assigned.
- H+ [periplasm] + L-Isoleucine [cytosol] ⇌ L-Isoleucine [periplasm] + H+ [cytosol]. IleANTI, encoded by Asuc_1679 or Asuc_1678.
- H2O [cytosol] + L-Isoleucine [periplasm] + ATP [cytosol] → ADP [cytosol] + Orthophosphate [cytosol] + L-Isoleucine [cytosol]. IleABC, encoded by ((((((Asuc_1950 or Asuc_1951) or Asuc_0389) or Asuc_0620) or Asuc_0300) or Asuc_1668) or Asuc_1949) or Asuc_0928.
- D-Gluconic acid [extracellular space] ⇌ D-Gluconic acid [periplasm]. GLCNfep, no gene assigned.
- D-Gluconic acid [periplasm] + H+ [periplasm] → D-Gluconic acid [cytosol] + H+ [cytosol]. DGlucSpc, encoded by ((Asuc_1157 or Asuc_1848) or Asuc_0119) or Asuc_0889.
- myo-Inositol [extracellular space] ⇌ myo-Inositol [periplasm]. INOSTfep, no gene assigned.
- Heme [extracellular space] ⇌ Heme [periplasm]. PHEMEfep, no gene assigned.
- Heme [periplasm] + H2O [cytosol] + ATP [cytosol] → ADP [cytosol] + Orthophosphate [cytosol] + Heme [cytosol]. PhemeABC, encoded by ((Asuc_1821 or Asuc_0905) or Asuc_1020) or Asuc_0904.
- H2O [cytosol] + ATP [cytosol] + Heme [cytosol] → Heme [periplasm] + ADP [cytosol] + Orthophosphate [cytosol]. PhemeABCp, encoded by Asuc_0217 or Asuc_1489.
- Adenine [extracellular space] ⇌ Adenine [periplasm]. ADEfep, no gene assigned.
- Adenine [periplasm] + H+ [periplasm] → Adenine [cytosol] + H+ [cytosol]. AdeSpc, encoded by Asuc_0940 or Asuc_1180.
- H2O [extracellular space] ⇌ H2O [periplasm]. H2Ofep, no gene assigned.
- Pyridoxine [extracellular space] ⇌ Pyridoxine [cytosol]. PYDXNfec, no gene assigned.
- Chloride [extracellular space] ⇌ Chloride [periplasm]. CLfep, no gene assigned.
- 4-Aminobutanoate [periplasm] + Chloride [periplasm] → Chloride [cytosol] + 4-Aminobutanoate [cytosol]. 4AbutSpc, encoded by Asuc_0284.
- Thymine [extracellular space] ⇌ Thymine [periplasm]. THYMfep, no gene assigned.
- Pyridoxal phosphate [extracellular space] ⇌ Pyridoxal phosphate [cytosol]. PYDX5Pfec, no gene assigned.
- Formate [extracellular space] ⇌ Formate [periplasm]. FORfep, no gene assigned.
- Formate [periplasm] ⇌ Formate [cytosol]. Forfpc, encoded by Asuc_0208.
- Spermidine [extracellular space] ⇌ Spermidine [periplasm]. SPMDfep, no gene assigned.
- H2O [cytosol] + ATP [cytosol] + Spermidine [periplasm] → Spermidine [cytosol] + ADP [cytosol] + Orthophosphate [cytosol]. SpmdABC, encoded by ((((((((((((Asuc_0320 or Asuc_1684) or Asuc_1695) or Asuc_0300) or Asuc_0432) or Asuc_1745) or Asuc_1746) or Asuc_1743) or Asuc_1744) or Asuc_1528) or Asuc_1717) or Asuc_1715) or Asuc_1949) or Asuc_1131.
- Magnesium [extracellular space] ⇌ Magnesium [periplasm]. MG2fep, no gene assigned.
- Magnesium [periplasm] ⇌ Magnesium [cytosol]. Mg2fpc, encoded by Asuc_1979.
- L-Tryptophan [extracellular space] ⇌ L-Tryptophan [periplasm]. TRP_Lfep, no gene assigned.
- H2O [cytosol] + L-Tryptophan [periplasm] + ATP [cytosol] → ADP [cytosol] + Orthophosphate [cytosol] + L-Tryptophan [cytosol]. TrpABC, encoded by ((((((Asuc_1950 or Asuc_1951) or Asuc_0389) or Asuc_0620) or Asuc_0300) or Asuc_1668) or Asuc_1949) or Asuc_0928.
- H+ [periplasm] + L-Tryptophan [periplasm] → H+ [cytosol] + L-Tryptophan [cytosol]. TrpSpc, encoded by Asuc_0217 or Asuc_0628.
- Sodium [periplasm] + L-Tryptophan [periplasm] → Sodium [cytosol] + L-Tryptophan [cytosol]. TRPNApc, encoded by Asuc_1742 or Asuc_0284.
- Adenosine [extracellular space] ⇌ Adenosine [periplasm]. ADNfep, no gene assigned.
- H2O [cytosol] + Adenosine [periplasm] + ATP [cytosol] → ADP [cytosol] + Orthophosphate [cytosol] + Adenosine [cytosol]. ADNabc, encoded by ((((Asuc_0498 or Asuc_1897) or Asuc_0082) or Asuc_0490) or Asuc_0173) or Asuc_0195.
- H+ [periplasm] + Adenosine [periplasm] ⇌ Adenosine [cytosol] + H+ [cytosol]. AdnSpc, encoded by Asuc_0358.
- e- [extracellular space] ⇌ e- [periplasm]. E_fep, no gene assigned.
- D-Fructose [extracellular space] ⇌ D-Fructose [periplasm]. FRUfep, no gene assigned.
- H2O [cytosol] + D-Fructose [periplasm] + ATP [cytosol] → ADP [cytosol] + Orthophosphate [cytosol] + D-Fructose [cytosol]. Fructose transport via ATP transporter, encoded by ((((((((Asuc_0320 or Asuc_1896) or Asuc_1695) or Asuc_0181) or Asuc_1717) or Asuc_0172) or Asuc_0083) or Asuc_1131) or Asuc_0196) or Asuc_0197.
- Phosphoenolpyruvate [cytosol] + D-Fructose [periplasm] → D-Fructose 6-phosphate [cytosol] + Pyruvate [cytosol]. FruPTS, encoded by ((((Asuc_0288 or Asuc_0287) or Asuc_0936) or Asuc_0938) or Asuc_0937) or Asuc_0286.
- NH4+ [periplasm] ⇌ NH4+ [cytosol]. NH4fpc, no gene assigned.
- Ascorbate [extracellular space] ⇌ Ascorbate [periplasm]. ASCBfep, no gene assigned.
- Phosphoenolpyruvate [cytosol] + Ascorbate [periplasm] → L-Ascorbate 6-phosphate [cytosol] + Pyruvate [cytosol]. AscPTS, encoded by Asuc_0238 or Asuc_0239.
- Orthophosphate [cytosol] + sn-Glycerol 3-phosphate [periplasm] ⇌ sn-Glycerol 3-phosphate [cytosol] + Orthophosphate [periplasm]. Glyc3pANTI, encoded by Asuc_0593.
- D-Mannitol [extracellular space] ⇌ D-Mannitol [periplasm]. MANTLfep, no gene assigned.
- D-Mannitol [periplasm] + Phosphoenolpyruvate [cytosol] → D-Mannitol 1-phosphate [cytosol] + Pyruvate [cytosol]. MantlPTS, encoded by Asuc_0455.
- D-Mannitol [periplasm] + H+ [periplasm] ⇌ D-Mannitol [cytosol] + H+ [cytosol]. MANTLtpc, encoded by Asuc_0496.
- D-Mannitol [periplasm] + H2O [cytosol] + ATP [cytosol] → ADP [cytosol] + D-Mannitol [cytosol] + Orthophosphate [cytosol]. MANTLabc, encoded by ((((((Asuc_0320 or Asuc_1684) or Asuc_1695) or Asuc_1746) or Asuc_1528) or Asuc_1717) or Asuc_1715) or Asuc_1131.
- [2Fe-2S] iron-sulfur cluster [extracellular space] ⇌ [2Fe-2S] iron-sulfur cluster [cytosol]. 2FE2Sfec, no gene assigned.
- Glycerone [extracellular space] ⇌ Glycerone [periplasm]. DHAfep, no gene assigned.
- CO2 [extracellular space] ⇌ CO2 [periplasm]. CO2fep, no gene assigned.
- D-Xylose [extracellular space] ⇌ D-Xylose [periplasm]. XYL_Dfep, no gene assigned.
- H2O [cytosol] + ATP [cytosol] + D-Xylose [periplasm] → ADP [cytosol] + Orthophosphate [cytosol] + D-Xylose [cytosol]. XylABC, encoded by ((((((((((((((((Asuc_0497 or Asuc_0320) or Asuc_1896) or Asuc_0499) or Asuc_1695) or Asuc_0498) or Asuc_1897) or Asuc_1717) or Asuc_0082) or Asuc_0181) or Asuc_0172) or Asuc_0491) or Asuc_0083) or Asuc_0490) or Asuc_0196) or Asuc_1131) or Asuc_0173) or Asuc_0195.
- H+ [periplasm] + D-Xylose [periplasm] ⇌ D-Xylose [cytosol] + H+ [cytosol]. XylSpc, encoded by Asuc_0496.
- Hydrogen [extracellular space] ⇌ Hydrogen [cytosol]. H2fec, no gene assigned.
- Hydrogen [periplasm] ⇌ Hydrogen [cytosol]. H2fpc, no gene assigned.
- Uracil [extracellular space] ⇌ Uracil [periplasm]. URAfep, no gene assigned.
- Uracil [periplasm] + H+ [periplasm] → H+ [cytosol] + Uracil [cytosol]. UraSpc, encoded by Asuc_1772 or Asuc_1902.
- H+ [extracellular space] ⇌ H+ [periplasm]. Hfep, no gene assigned.
- Orthophosphate [extracellular space] ⇌ Orthophosphate [periplasm]. PIfep, no gene assigned.
- Phosphoenolpyruvate [cytosol] + N-Acetylmuramate [periplasm] → N-Acetylmuramic acid 6-phosphate [cytosol] + Pyruvate [cytosol]. AcmumPTS, encoded by Asuc_0914.
- 2 H+ [periplasm] + Sodium [cytosol] ⇌ Sodium [periplasm] + 2 H+ [cytosol]. NaHANTI, encoded by (Asuc_1886 or Asuc_1995) or Asuc_1090.
- Citrate [extracellular space] ⇌ Citrate [periplasm]. CITfep, no gene assigned.
- H+ [periplasm] + Citrate [periplasm] → Citrate [cytosol] + H+ [cytosol]. CitSpc, encoded by Asuc_1303.
- meso-2,6-Diaminoheptanedioate [extracellular space] ⇌ meso-2,6-Diaminoheptanedioate [periplasm]. 26DAP_Mfep, no gene assigned.
- meso-2,6-Diaminoheptanedioate [periplasm] + H2O [cytosol] + ATP [cytosol] → meso-2,6-Diaminoheptanedioate [cytosol] + ADP [cytosol] + Orthophosphate [cytosol]. 26DAPabc, encoded by ((((((((Asuc_0299 or Asuc_0298) or Asuc_1951) or Asuc_0793) or Asuc_0620) or Asuc_0300) or Asuc_1668) or Asuc_0181) or Asuc_0618) or Asuc_1949.
- Guanosine [extracellular space] ⇌ Guanosine [periplasm]. GSNfep, no gene assigned.
- Guanosine [periplasm] + H+ [periplasm] ⇌ Guanosine [cytosol] + H+ [cytosol]. GSNtpc, encoded by Asuc_0358.
- Guanosine [periplasm] + H2O [cytosol] + ATP [cytosol] → Guanosine [cytosol] + ADP [cytosol] + Orthophosphate [cytosol]. GSNatp, encoded by ((((Asuc_0498 or Asuc_1897) or Asuc_0082) or Asuc_0490) or Asuc_0173) or Asuc_0195.
- Lactose [extracellular space] ⇌ Lactose [periplasm]. LCTSfep, no gene assigned.
- Lactose [periplasm] + H+ [periplasm] → H+ [cytosol] + Lactose [cytosol]. Lactose transport via proton symport, encoded by Asuc_0996.
- Lactose [periplasm] + H+ [periplasm] ⇌ H+ [cytosol] + Lactose [cytosol]. LctsSpc, encoded by Asuc_1397 or Asuc_1424.
- Lactose [periplasm] + H2O [cytosol] + ATP [cytosol] → ADP [cytosol] + Orthophosphate [cytosol] + Lactose [cytosol]. Lactose transport via ABC system (import), encoded by (((((((Asuc_0320 or Asuc_1684) or Asuc_1695) or Asuc_1746) or Asuc_0181) or Asuc_1528) or Asuc_1715) or Asuc_1131) or Asuc_1949.
- Sodium [periplasm] + Orthophosphate [periplasm] → Sodium [cytosol] + Orthophosphate [cytosol]. PiSipc, encoded by (Asuc_1568 or Asuc_0020) or Asuc_1077.
- D-Mannose [extracellular space] ⇌ D-Mannose [periplasm]. MANfep, no gene assigned.
- D-Mannose [periplasm] + H2O [cytosol] + ATP [cytosol] → D-Mannose [cytosol] + ADP [cytosol] + Orthophosphate [cytosol]. Mannose transport via ABC transporter, encoded by ((((((((((((((Asuc_0320 or Asuc_1896) or Asuc_1684) or Asuc_1695) or Asuc_1746) or Asuc_1754) or Asuc_1755) or Asuc_1528) or Asuc_1717) or Asuc_1715) or Asuc_0172) or Asuc_0083) or Asuc_1131) or Asuc_0196) or Asuc_1430) or Asuc_0197.
- D-Mannose [periplasm] + H+ [periplasm] ⇌ D-Mannose [cytosol] + H+ [cytosol]. MANNtpc, encoded by Asuc_0496.
- Phosphoenolpyruvate [cytosol] + D-Mannose [periplasm] → D-Mannose 6-phosphate [cytosol] + Pyruvate [cytosol]. ManPTS, encoded by (((((((Asuc_0288 or Asuc_0585) or Asuc_0587) or Asuc_0936) or Asuc_0937) or Asuc_0938) or Asuc_0286) or Asuc_0287) or Asuc_0586.
- Xanthine [extracellular space] ⇌ Xanthine [periplasm]. XANfep, no gene assigned.
- H+ [periplasm] + Xanthine [periplasm] → Xanthine [cytosol] + H+ [cytosol]. XanSpc, encoded by Asuc_1902.
- L-Tyrosine [extracellular space] ⇌ L-Tyrosine [periplasm]. TYR_Lfep, no gene assigned.
- L-Tyrosine [periplasm] + H2O [cytosol] + ATP [cytosol] → ADP [cytosol] + L-Tyrosine [cytosol] + Orthophosphate [cytosol]. TyrABC, encoded by ((((((Asuc_1950 or Asuc_1951) or Asuc_0389) or Asuc_0620) or Asuc_0300) or Asuc_1668) or Asuc_1949) or Asuc_0928.
- L-Idonate [extracellular space] ⇌ L-Idonate [periplasm]. IDON_Lfep, no gene assigned.
- L-Idonate [periplasm] + H+ [periplasm] → L-Idonate [cytosol] + H+ [cytosol]. IdonSpc, encoded by (Asuc_1157 or Asuc_1848) or Asuc_0119.
- Oxygen [cytosol] + 4 Ferrocytochrome c [cytosol] + 4 H+ [cytosol] → 2 H2O [cytosol] + 8 H+ [periplasm] + 4 Ferricytochrome c [cytosol]. CYTCOAA3, encoded by Asuc_1796 or Asuc_1797.
- L-Valine [extracellular space] ⇌ L-Valine [periplasm]. VAL_Lfep, no gene assigned.
- H2O [cytosol] + ATP [cytosol] + L-Valine [periplasm] → ADP [cytosol] + L-Valine [cytosol] + Orthophosphate [cytosol]. ValABC, encoded by (((Asuc_0389 or Asuc_0620) or Asuc_0300) or Asuc_1668) or Asuc_1949.
- D-Galactose [extracellular space] ⇌ D-Galactose [periplasm]. GALfep, no gene assigned.
- H2O [cytosol] + D-Galactose [periplasm] + ATP [cytosol] → ADP [cytosol] + Orthophosphate [cytosol] + D-Galactose [cytosol]. GalABC, encoded by (Asuc_1896 or Asuc_1897) or Asuc_1898.
- Thiosulfuric acid [extracellular space] ⇌ Thiosulfuric acid [periplasm]. TSULfep, no gene assigned.
- H2O [cytosol] + Thiosulfuric acid [periplasm] + ATP [cytosol] → Thiosulfuric acid [cytosol] + ADP [cytosol] + Orthophosphate [cytosol]. TsulABC, encoded by ((((((((((((((Asuc_0793 or Asuc_1684) or Asuc_1695) or Asuc_0620) or Asuc_0300) or Asuc_1746) or Asuc_0786) or Asuc_1717) or Asuc_1715) or Asuc_1949) or Asuc_0928) or Asuc_0181) or Asuc_0180) or Asuc_1693) or Asuc_1694) or Asuc_1692.
- L-Methionine [extracellular space] ⇌ L-Methionine [periplasm]. MET_Lfep, no gene assigned.
- L-Methionine [periplasm] + Sodium [periplasm] → L-Methionine [cytosol] + Sodium [cytosol]. METNApc, encoded by Asuc_0284.
- L-Methionine [periplasm] ⇌ L-Methionine [cytosol]. Metfpc, encoded by Asuc_0594.
- L-Methionine [periplasm] + H2O [cytosol] + ATP [cytosol] → L-Methionine [cytosol] + ADP [cytosol] + Orthophosphate [cytosol]. MetABC, encoded by ((((((((((((Asuc_1950 or Asuc_1951) or Asuc_0034) or Asuc_0389) or Asuc_0620) or Asuc_0300) or Asuc_1668) or Asuc_0786) or Asuc_1949) or Asuc_0928) or Asuc_0181) or Asuc_1430) or Asuc_0033) or Asuc_0032.
- D-Glucarate [extracellular space] ⇌ D-Glucarate [periplasm]. GLCRfep, no gene assigned.
- D-Glucarate [periplasm] + H+ [periplasm] ⇌ D-Glucarate [cytosol] + H+ [cytosol]. GlcrSpc, encoded by Asuc_1584.
- Nicotinamide-beta-riboside [periplasm] → Nicotinamide-beta-riboside [cytosol]. Nicotinamide riboside transport, encoded by Asuc_1993.
- (4R,5S)-4,5,6-Trihydroxy-2,3-dioxohexanoate [extracellular space] ⇌ (4R,5S)-4,5,6-Trihydroxy-2,3-dioxohexanoate [periplasm]. 23DOGULNfep, no gene assigned.
- (4R,5S)-4,5,6-Trihydroxy-2,3-dioxohexanoate [periplasm] + H+ [periplasm] → (4R,5S)-4,5,6-Trihydroxy-2,3-dioxohexanoate [cytosol] + H+ [cytosol]. 23DOGULNpc, encoded by (((((((((Asuc_0156 or Asuc_1577) or Asuc_1579) or Asuc_1921) or Asuc_0368) or Asuc_0148) or Asuc_0271) or Asuc_0270) or Asuc_0273) or Asuc_0272) or Asuc_1165.
- L-Serine [extracellular space] ⇌ L-Serine [periplasm]. SER_Lfep, no gene assigned.
- L-Serine [periplasm] + Sodium [periplasm] → L-Serine [cytosol] + Sodium [cytosol]. SerSpc, encoded by Asuc_0947.
- L-Serine [periplasm] + H2O [cytosol] + ATP [cytosol] → L-Serine [cytosol] + ADP [cytosol] + Orthophosphate [cytosol]. SerABC, encoded by ((((((Asuc_1950 or Asuc_1951) or Asuc_0389) or Asuc_0620) or Asuc_0300) or Asuc_1668) or Asuc_1949) or Asuc_0928.
- Thiamin [extracellular space] ⇌ Thiamin [periplasm]. THMfep, no gene assigned.
- H2O [cytosol] + Thiamin [periplasm] + ATP [cytosol] → ADP [cytosol] + Orthophosphate [cytosol] + Thiamin [cytosol]. ThmABC, encoded by ((((((((Asuc_0320 or Asuc_0793) or Asuc_1684) or Asuc_1695) or Asuc_0620) or Asuc_0181) or Asuc_0180) or Asuc_1717) or Asuc_1131) or Asuc_1949.
- (R)-Lactate [extracellular space] ⇌ (R)-Lactate [periplasm]. LAC_Dfep, no gene assigned.
- Cytosine [extracellular space] ⇌ Cytosine [periplasm]. CSNfep, no gene assigned.
- Cytosine [periplasm] + H+ [periplasm] → Cytosine [cytosol] + H+ [cytosol]. CsnSpc, encoded by Asuc_1189.
- 4-Aminobutanoate [extracellular space] ⇌ 4-Aminobutanoate [periplasm]. 4ABUTfep, no gene assigned.
- 4-Aminobutanoate [periplasm] + H2O [cytosol] + ATP [cytosol] → ADP [cytosol] + Orthophosphate [cytosol] + 4-Aminobutanoate [cytosol]. 4ABUTabc, encoded by ((((((((((Asuc_0320 or Asuc_1684) or Asuc_1695) or Asuc_0620) or Asuc_0300) or Asuc_1746) or Asuc_0181) or Asuc_1528) or Asuc_1717) or Asuc_1715) or Asuc_1131) or Asuc_1949.